Relations of Homo sapiens ACSM5 in KEGG, through Pathway Commons
The pairs below are inferred automatically from reactions and complexes. Any citations are for those, not for the pair itself.

ACSM5 catalyses a step that follows the step catalysed by AARS2; ACAA1; ACHE; ACOT12; ACOT4 [PMID 16940157]; ACYP2; ADPRM; AK3; AMDHD2; ASPA; AWAT2; BCHE; CARNS1; CARS2; CHAT; CPT1A [PMID 29425493]; CPT1B [PMID 9344464]; CPT1C; CPT2 [PMID 1528846]; DARS1; DLAT [PMID 2198287]; ELOVL6 [PMID 11567032]; ENTPD3; FARSA; FHIT.
ACSM5 catalyses a step that follows the step catalysed by GARS1; GCAT; GNPAT [PMID 9536089]; GNPNAT1; HARS2; IARS1; IARS2; KARS1; LARS2; LPCAT3; LPGAT1; MARS1; MBOAT1; MBOAT7; NARS1; NUDT12; NUDT2; NUDT5; NUDT9; PARS2; PDE10A; PDE11A; PDE1A; PDE1B; PDE1C.
ACSM5 catalyses a step that follows the step catalysed by PDE2A; PDE3A; PDE3B; PDE4A; PDE4B; PDE4C; PDE4D; PDE5A; PDE6A; PDE6B; PDE6C; PDE6D; PDE6G; PDE6H; PDE7A; PDE7B; PDE8A; PDE8B; PDE9A; RARS1; RARS2; SARS1; SARS2; SOAT1 [PMID 9020103, 9857049]; TAFAZZIN.
ACSM5 catalyses a step that follows the step catalysed by TARS2; VARS1; WARS2; YARS2.
ACSM5 catalyses a step that precedes the step catalysed by AASDHPPT; ACAA1; ACOT12; AWAT2; CARNS1; CHAT; CPT1A; CPT1B; CPT1C; CPT2; DLAT; ELOVL6; GCAT; GNPNAT1; SOAT1 [PMID 9020103].